Urea
Salmo salar, Comparative Toxicogenomics Database, MeSH D014508

Effects on cell and tissue processes:
- [Glyphosate results in decreased regulation of cellular metabolic process] which results in increased abundance of Urea, in Kidney, Epithelial Cells (PMID 35429611)
